Causal activity model. Organism: Mus musculus.

1. activity of Ifitm5 [PMID 28880886]
   is causally upstream of or within bone growth [PMID 28880886]

Gene products: Ifitm5

Model: Ifitm5 mouse PMID:28880886